OR14I1 (olfactory receptor, family 14, subfamily I, member 1)
Signalling relations curated in SPIKE. Organism: Homo sapiens.

- Member of: Olfactory receptors-F14 (family)